Organism: Arabidopsis thaliana
Source: AraCyc 15.0

Steps:
1. chorismate => prephenate (EC 5.4.99.5)
   enzyme: chorismate mutase, encoded by AT5G10870.1; Km chorismate 230 µM; evidence: experimental, PMID 8953244
   enzyme: chorismate mutase, encoded by AT1G69370.1; activated by L-tryptophan (allosteric); inhibited by L-phenylalanine (allosteric), L-tyrosine (allosteric); Km chorismate 420 µM; evidence: experimental, PMID 10564818
   enzyme: chorismate mutase, encoded by AT3G29200.1; activated by L-tryptophan (allosteric); inhibited by L-phenylalanine (allosteric), L-tyrosine (allosteric); Km chorismate 2900 µM; evidence: experimental, PMID 8953244
2. prephenate + L-glutamate <=> L-arogenate + 2-oxoglutarate (EC 2.6.1.79)
   enzyme: prephenate aminotransferase, encoded by AT2G22250.2; cofactors: pyridoxal 5'-phosphate; Km L-glutamate 1500 µM, prephenate 14 µM; located in plastid; evidence: experimental, PMID 20883697. Note: In addition to glutamate, aspartate was also accepted as amino donor [PMID 21102469], with similar Km values. Among the keto acids, prephenate, oxaloacetate and 2-ketoglutarate served as substrates [PMID 21102469].   In the presence of glutamate as amino donor, the recombinant Arabidopsis prephenate aminotransferase is nearly as efficient to transaminate prephenate or oxaloacetate [PMID 20883697]. The catalytic efficiency (Kcat/Km) for prephenate was 7 uM^-1S^-1, and was 8 uM^-1S^-1 for oxaloacetate. It indicated that the enzyme can operate as a glutamate/aspartate-prephenate aminotransferase.
3. H+ + L-arogenate => CO2 + H2O + L-phenylalanine (EC 4.2.1.91)
   enzyme: arogenate dehydratase, encoded by AT2G27820.1; Km L-arogenate 430 µM; evidence: experimental, PMID 17726025
   enzyme: arogenate dehydratase, encoded by AT3G07630.1; Km L-arogenate 800 µM; evidence: experimental, PMID 17726025
   enzyme: arogenate dehydratase, encoded by AT5G22630.1; Km L-arogenate 1720 µM; evidence: experimental, PMID 17726025
   enzyme: arogenate dehydratase, encoded by AT3G44720.1; Km L-arogenate 10080 µM; evidence: experimental, PMID 17726025
   enzyme: arogenate dehydratase, encoded by AT1G08250.1; Km L-arogenate 2580 µM; located in chloroplast; evidence: experimental, PMID 17726025. Note: This enzyme has been classified as an arogenate dehydratase. Althought it can work with prephenate in vitro the catalytic efficiency (Kcat/Km) with arogenate is 98-fold higher than that of prephenate [PMID 17726025].
   enzyme: arogenate dehydratase, encoded by AT1G11790.1; Km L-arogenate 3050 µM; evidence: experimental, PMID 17726025

Genes (10): CM2, CM3, CM1, AAT, PD1, ADT2, ADT5, ADT4, ADT6, ADT1

The pathway described above is: L-phenylalanine biosynthesis II

Identifier: PWY-3462
Pathway class: L-phenylalanine Biosynthesis
Part of: superpathway of L-phenylalanine and L-tyrosine biosynthesis; superpathway of phenylalanine, tyrosine and tryptophan biosynthesis
Evidence: experimental
References: PMID 3124763, 3463961, 3985619, 17726025, 16415218

Summary:
The three aromatic amino acids, tryptophan, tyrosine, and phenylalanine, derived from the common precursor chorismate, are not only constituents of proteins but also precursors of many secondary metabolites found in plants. There are two possible routes to synthesize phenylalanine from the intermediate prephenate: via arogenate by the activity of prephenate aminotransferase (shown here) or via phenylpyruvate by the activity of prephenate dehydratase. The phenylpyruvate route has been confirmed in many microorganisms including E.coli and yeast. However, compiling evidence suggests that many plants employ the arogenate route. There is so far very little evidence for the phenylpyruvate route in plants. Prephenate dehydratase is generally not detected in plants. 

There are six genes in the Arabidopsis genome previously predicted as prephenate dehydratase based on sequence similarity. Warpeha et al.[PMID 16415218] demonstrated that PD1, encoded by one of the six genes, has prephenate dehydratase activity in vitro. However arogenate was not tested as an alternative substrate in that study. Thus it was not clear whether or not prephenate is the preferred substrate. Subsequently, Cho et al.[PMID 17726025] expressed all six genes in E. coli and analyzed enzyme activities of the recombinant proteins. It was shown that three of them lack any detectable activity towards prephenate, and the other three had significantly higher activity with arogenate than prephenate. Consequently the six genes were re-annotated as arogenate dehydratase. The study provided further evidence that phenylalanine biosynthesis in Arabidopsis proceeds via arogenate, not pheylpyruvate.

Arogenate is the branch-point and the immediate precursor for the synthesis of both tyrosine and phenylalanine. Arogenate dehydratase is the key enzyme channeling arogenate towards phenylalanine synthesis. Studies in other plants showed that its activity is strongly feedback inhibited by phenylalanine.
